EC 3.1.21.4: type II site-specific deoxyribonuclease (BRENDA) (part 2 of 5)
Reaction: endonucleolytic cleavage of DNA to give specific double-stranded fragments with terminal 5'-phosphates

Molloy, P.L.; Symons, R.H. Cleavage of DNA.RNA hybrids by type II restriction enzymes (1980), Nucleic Acids Res., 8, 2939-2946.
Organisms: Bacillus amyloliquefaciens, Cellulosimicrobium cellulans, Escherichia coli, Haemophilus aegyptius, Haemophilus haemolyticus, Thermus aquaticus
Protein: enzyme BamHI [Bacillus amyloliquefaciens]; enzyme AluI [Cellulosimicrobium cellulans]; EcoRI [Escherichia coli]; enzyme HaeIII [Haemophilus aegyptius]; enzyme HhaI [Haemophilus haemolyticus]; enzymes TaqI [Thermus aquaticus]
Substrates and products: DNA + H2O -> double-stranded DNA fragments with terminal 5'-phosphates [Bacillus amyloliquefaciens]; DNA + H2O -> double-stranded DNA fragments with terminal 5'-phosphates (cleavage of the DNA strand in DNA,RNA hybrids) [Thermus aquaticus, Escherichia coli, Haemophilus aegyptius, Cellulosimicrobium cellulans, Haemophilus haemolyticus]
Names used: AluI [Cellulosimicrobium cellulans]; EcoRI [Escherichia coli]; HaeIII [Haemophilus aegyptius]; TaqI [Thermus aquaticus]

Vlatakis, G.; Bouriotis, V. Affinity partitioning of restriction endonucleases. Application to the purification of EcoR I and EcoR V (1991), J. Chromatogr., 538, 311-321.
Organisms: Escherichia coli
Protein: EcoRI
Substrates and products: DNA + H2O -> double-stranded DNA fragments with terminal 5'-phosphates
Purification: EcoRI and EcoRV; extremely fast and economical method of restriction endonucleases free from contaminating nuclease activity by a combination of affity partitioning and ion-exchange chromatography
Names used: EcoRI

Wilson, G.G. Type II restriction-modification systems (1988), Trends Genet., 4, 314-318.
Organisms: Bacillus amyloliquefaciens, Bacillus subtilis, Desulfovibrio desulfuricans, Dolichospermum flos-aquae, Trichormus variabilis, Escherichia coli, Haemophilus aegyptius, Haemophilus haemolyticus, Haemophilus influenzae, Herpetosiphon aurantiacus, Methanothermobacter wolfeii, Planomicrobium okeanokoites, Proteus vulgaris, Providencia stuartii, Streptococcus pneumoniae, Streptomyces albus, Thermus aquaticus, Xanthomonas campestris pv. badrii
Protein: enzyme BamHI [Bacillus amyloliquefaciens]; enzyme BsuRI [Bacillus subtilis]; enzyme DdeI [Desulfovibrio desulfuricans]; EcoRII; EcoRV; EcoRI [Escherichia coli]; enzyme HaeII [Haemophilus aegyptius]; enzyme HhaII; enzyme HhaI [Haemophilus haemolyticus]; enzyme HindIII [Haemophilus influenzae]; enzyme HgiAI [Herpetosiphon aurantiacus]; enzyme MwoI [Methanothermobacter wolfeii]; enzyme FokI [Planomicrobium okeanokoites]; enzyme PvuII [Proteus vulgaris]; enzyme PstI [Providencia stuartii]; enzyme Dpn II; enzyme DpnI [Streptococcus pneumoniae]; enzyme SalI [Streptomyces albus]; enzymes TaqI [Thermus aquaticus]; enzyme XbaI [Xanthomonas campestris pv. badrii]
Natural substrates and products: DNA + H2O -> ? [Bacillus subtilis]; DNA + H2O -> ? (sequence-specific endonucleolytic digestion of infecting DNA) [Haemophilus influenzae, Escherichia coli, Providencia stuartii]
Substrates and products: DNA + H2O -> double-stranded DNA fragments with terminal 5'-phosphates [Haemophilus influenzae, Thermus aquaticus, Bacillus subtilis, Escherichia coli, Streptococcus pneumoniae, Proteus vulgaris, Bacillus amyloliquefaciens, Dolichospermum flos-aquae, Streptomyces albus, Desulfovibrio desulfuricans, Trichormus variabilis, Methanothermobacter wolfeii, Haemophilus aegyptius, Providencia stuartii, Xanthomonas campestris pv. badrii, Planomicrobium okeanokoites, Herpetosiphon aurantiacus, Haemophilus haemolyticus]; restriction endonuclease activity and modification methylase activity occur as separate proteins [Haemophilus influenzae, Escherichia coli, Providencia stuartii]
Cloning: cloning of the complete restriction -modification system in Escherichia coli [Bacillus subtilis]; cloning of the complete restriction-modification system in Escherichia coli [Haemophilus influenzae, Thermus aquaticus, Escherichia coli, Streptococcus pneumoniae, Proteus vulgaris, Bacillus amyloliquefaciens, Dolichospermum flos-aquae, Streptomyces albus, Desulfovibrio desulfuricans, Trichormus variabilis, Methanothermobacter wolfeii, Haemophilus aegyptius, Providencia stuartii, Xanthomonas campestris pv. badrii, Planomicrobium okeanokoites, Herpetosiphon aurantiacus, Haemophilus haemolyticus]
Names used: AflII [Dolichospermum flos-aquae]; DpnI [Streptococcus pneumoniae]; DpnII [Streptococcus pneumoniae]; EcoRI [Escherichia coli]; EcoRII [Escherichia coli]; EcoRV [Escherichia coli]; HindIII [Haemophilus influenzae]; PstI [Providencia stuartii]

Koncz, C.; Kiss, A.; Venetianer, P. Biochemical characterization of the restriction-modification system of Bacillus sphaericus (1978), Eur. J. Biochem., 89, 523-529.
Organisms: Lysinibacillus sphaericus
Protein: enzyme endoR*Bsp
Substrates and products: DNA + H2O -> double-stranded DNA fragments with terminal 5'-phosphates (single strandede DNA and double stranded DNA)
Metals and ions: Mg2+ (required); Mn2+ (can partially replace Mg2+, optimal concentration is 10 mM)
Inhibitors (-): high ionic strength (irreversible inactivation); Zn2+ (2 mM, complete inhibition)
Subunits: monomer (1 * 35000, SDS-PAGE)
Molecular weight: 35000 Da (gel filtration)
pH optimum: 8.2
pH range: 5-10 (some activity is detected even at pH 5 and pH 10)
Stability: in dilute solutions at 37°C, 50% inactivation after 30 min; inactivation by lyophilization
Storage: -20°C, 50% glycerol, 8-12 months no appreciable loss of activity
Names used: endoR*Bsp

Kiss, A.; Posfai, G.; Keller, C.C.; Venetianer, P.; Roberts, R.J. Nucleotide sequence of the BsuRI restriction-modification system (1985), Nucleic Acids Res., 13, 6403-6420.
Organisms: Bacillus subtilis
Protein: enzyme BsuRI
Substrates and products: DNA + H2O -> double-stranded DNA fragments with terminal 5'-phosphates
Subunits: x * 66314, calculation from nucleotide sequence
Molecular weight: 66314 Da (x * 66314, calculation from nucleotide sequence)
Cloning: expression in Escherichia coli

Glenn, T.C.; Waller, D.R.; Braun, M.J. Increasing proportions of uracil in DNA substrates increases inhibition of restriction enzyme digests (1994), Biotechniques, 17, 1086-1090.
Organisms: Acetobacter pasteurianus, Acetobacter pasteurianus ApaI, Bacillus amyloliquefaciens, Caryophanon latum, Escherichia coli, Geobacillus stearothermophilus, Geobacillus stearothermophilus BstXI, Geobacillus stearothermophilus BstZI, Haemophilus influenzae, Klebsiella pneumoniae, Nocardia otitidiscaviarum, Pseudomonas sp., Serratia marcescens, Streptomyces achromogenes, Xanthomonas campestris pv. badrii
Protein: ApaI [Acetobacter pasteurianus, Acetobacter pasteurianus ApaI]; enzyme BamHI [Bacillus amyloliquefaciens]; enzyme ClaI [Caryophanon latum]; EcoRV; EcoO109I; EcoRI [Escherichia coli]; BstZI; BstXI [Geobacillus stearothermophilus]; BstXI [Geobacillus stearothermophilus BstXI]; BstZI [Geobacillus stearothermophilus BstZI]; enzyme HindIII [Haemophilus influenzae]; enzyme KpnI [Klebsiella pneumoniae]; enzyme NotI [Nocardia otitidiscaviarum]; enzyme PstI [Pseudomonas sp.]; enzyme SmaI [Serratia marcescens]; enzyme SacII [Streptomyces achromogenes]; enzyme XbaI [Xanthomonas campestris pv. badrii]
Inhibitors (-): increasing proportions of uracil in DNA substrates increases inhibition of restriction enzyme digests [Acetobacter pasteurianus, Bacillus amyloliquefaciens, Caryophanon latum, Escherichia coli, Geobacillus stearothermophilus, Haemophilus influenzae, Klebsiella pneumoniae, Pseudomonas sp., Serratia marcescens, Streptomyces achromogenes, Xanthomonas campestris pv. badrii]
Names used: ApaI [Acetobacter pasteurianus]; SacII [Streptomyces achromogenes]

Viadiu, H.; Vanamee, E.S.; Jacobson, E.M.; Schildkraut, I.; Aggarwal, A.K. Crystallization of restriction endonuclease SfiI in complex with DNA (2003), Acta Crystallogr. Sect. D, 59, 1493-1495.
Organisms: Streptomyces fimbriatus
Protein: enzyme SfiI
Subunits: tetramer (crystallization data)
Crystal structure: both native enzyme and as selenomethionyl derivative

Zhou, X.E.; Wang, Y.; Reuter, M.; Mackeldanz, P.; Kruger, D.H.; Meehan, E.J.; Chen, L. A single mutation of restriction endonuclease EcoRII led to a new crystal form that diffracts to 2.1 A resolution (2003), Acta Crystallogr. Sect. D, 59, 910-912.
Organisms: Escherichia coli
Subunits: dimer crystallization data, mutant R88A
Crystal structure: mutant R88A
Organism: enzyme EcoRII

Furmanek, B.; Gromek, K.; Sektas, M.; Kaczorowski, T. Isolation and characterization of type IIS restriction endonuclease from Neisseria cuniculi ATCC 14688 (2001), FEMS Microbiol. Lett., 196, 171-176.
Organisms: Moraxella cuniculi, Moraxella cuniculi ATCC 14688
Protein: strain ATCC14688, enzyme NcuI, a homoisoschizomer of MboII [Moraxella cuniculi, Moraxella cuniculi ATCC 14688]
Substrates and products: recognition site is 5-GAAGA-3, cleavage occurs 7 or 8 bp downstream and generates a single 3-protruding nucleotide [Moraxella cuniculi, Moraxella cuniculi ATCC 14688]; pNH20 + H2O -> ? (84 bp SacI/HindII-fragment) [Moraxella cuniculi, Moraxella cuniculi ATCC 14688]
Metals and ions: Ca2+ (may substitute for Mg2+, as effective as Mg2+) [Moraxella cuniculi]; Co2+ (may substitute for Mg2+, much less effective, relaxed specificity of enzyme) [Moraxella cuniculi]; Mg2+ (required) [Moraxella cuniculi]; Mn2+ (may substitute for Mg2+, much less effective, relaxed specificity of enzyme) [Moraxella cuniculi]; Fe2+, Ni2+, Zn2+ may not substitute for Mg2+ [Moraxella cuniculi]
Subunits: monomer (1 * 48000, SDS-PAGE, N-terminal amino acid sequence) [Moraxella cuniculi]
Molecular weight: 48000 Da (1 * 48000, SDS-PAGE, N-terminal amino acid sequence) [Moraxella cuniculi]; 51000 Da (gel filtration) [Moraxella cuniculi]
pH optimum: 7.2-7.9 [Moraxella cuniculi]
Temperature optimum: 37 °C [Moraxella cuniculi]

Vitkute, J.; Maneliene, Z.; Janulaitis, A. Two new thermostable type II restriction endonucleases from Thermus aquaticus: TatI and TauI, which recognize the novel nucleotide sequences 5'-W|GTACW-3' and 5'-GCSG|C-3' respectively (2001), FEMS Microbiol. Lett., 204, 253-257.
Organisms: Thermus aquaticus
Protein: enzymes TatI, TauI
Substrates and products: TatI recognition site is 5-AGTACA-3, the enzyme cleaves between first and second nucleotides generating 5-ends protruding four bases, TauI recognition site is 5-GCGSGC-3, the enzyme cleaves between fourth and fifth nucleotides generating 3-ends protruding three bases; phage lambda DNA -> ?
Temperature optimum: 65 °C (assay)
Purification: partial

Zhou, X.E.; Wang, Y.; Reuter, M.; Mucke, M.; Kruger, D.H.; Meehan, E.J.; Chen, L. Crystal structure of type IIE restriction endonuclease EcoRII reveals an autoinhibition mechanism by a novel effector-binding fold (2004), J. Mol. Biol., 335, 307-319.
Organisms: Escherichia coli
Protein: enzyme EcoRII
Reaction and mechanism: endonucleolytic cleavage of DNA to give specific double-stranded fragments with terminal 5'-phosphates (autoinhibition/activation mechanism)
Variants: R88A (crystallization data, autoinhibition/activation mechanism)
Subunits: dimer (crystallization data)
Crystal structure: mutant R88A

Zhu, Z.; Samuelson, J.C.; Zhou, J.; Dore, A.; Xu, S.Y. Engineering strand-specific DNA nicking enzymes from the type IIS restriction endonucleases BsaI, BsmBI, and BsmAI (2004), J. Mol. Biol., 337, 573-583.
Organisms: Geobacillus stearothermophilus
Protein: enzymes BsaI, BsmBI, BsmAI
Variants: DELTA362-465 (nicking variant of BsaI, nicking occurs on top strand); DELTA440-544 (nicking variant of BsaI, nicking occurs on bottom strand); DELTA446-544 (nicking variant of BsaI); K150R/R236G (nicking variant of BsaI, nicking occurs on top strand); N349Y (nicking variant of BsmAI, nicking occurs on top strand); N415D/R416G (variant of BsmAI, both nicking activity and dsDNA cleavage); N441D (variant of BsaI, cleavage of dsDNA); N441D/R442G (nicking variant of BsaI, nicking occurs on bottom strand); R221D (nicking variant of BsmAI, nicking on top strand); R233D (nicking variant of BsmBI, nicking on top strand, about 5-10% cleavage of dsDNA); R236D (nicking variant of BsaI, nicking on top strand, no cleavage of dsDNA); R236G (nicking variant of BsaI, 5-10% cleavage of dsDNA); R386S (nicking variant of BsaI, nicking occurs on top strand); R438D (nicking variant of BsmBI, nicking on bottom strand); R438G (nicking variant of BsmBI); R442G (nicking variant of BsaI, 5% cleavage of dsDNA); S128L/R236G (nicking variant of BsaI, nicking occurs on top strand); W8C/G207E (nicking variant of BsaI, nicking occurs on top strand)

Jutur, P.P.; Reddy, A.R. Isolation and partial purification of a novel type II restriction endonuclease Bsu121 I, from Bacillus subtilis. Bsu121I, a type II restriction endonuclease from Bacillus subtilis (2002), Mol. Biol. Rep., 29, 383-385.
Organisms: Bacillus subtilis
Protein: enzyme Bsu121I
Substrates and products: pBR322 DNA + H2O -> two fragments of 3200 bp and 1700 bp
Metals and ions: Mg2+ (required)
Subunits: x * 67000 + x * 23000, SDS-PAGE
Molecular weight: 23000 Da (x * 67000 + x * 23000, SDS-PAGE); 67000 Da (x * 67000 + x * 23000, SDS-PAGE)
pH optimum: 7.5 (assay at)
Temperature optimum: 37 °C (assay)
Storage: 4°C, stable
Purification: partial

Lazim, H.; Josephsen, J.; Ben Hassen, A.; Belhadj, O.; Limam, F. Eco1524I, a type II restriction endonuclease: isolation, partial purification, and characterization (2005), Appl. Biochem. Biotechnol., 125, 189-199.
Organisms: Escherichia coli
Substrates and products: DNA + H2O -> double-stranded DNA fragments with terminal 5'-phosphates (Eco1524I recognizes the sequence 6-bp palindromic 5'AGG downward arrow CCT3', producing blunt end)
Metals and ions: Mg2+ (required)
pH optimum: 8
pH range: 6-10 (active from pH 6.0 to pH 10.0)
pH stability: 6-10 (stable from pH 6.0 to pH 10.0)
Thermal stability: 55 °C (stable up to)
Purification: partial
Names used: Eco1524I

Baskunov, V.B.; Subach, F.V.; Kolbanovskiy, A.; Kolbanovskiy, M.; Eremin, S.A.; Johnson, F.; Bonala, R.; Geacintov, N.E.; Gromova, E.S. Effects of benzo[a]pyrene-deoxyguanosine lesions on DNA methylation catalyzed by EcoRII DNA methyltransferase and on DNA cleavage effected by EcoRII restriction endonuclease (2005), Biochemistry, 44, 1054-1066.
Organisms: Escherichia coli
Inhibitors (-): benzo[a]pyrene-deoxyguanosine lesions diminish the binding of R.EcoRII to its DNA recognition sequences in a site-selective manner. Cleavage of this lesions is completely blocked. Sequences with the lesions at the 5'-guanine are effectors of cleavage in contrast to those at the 3'-guanine
Names used: R.EcoRII

Armalyte, E.; Bujnicki, J.M.; Giedriene, J.; Gasiunas, G.; Kosinski, J.; Lubys, A. Mva1269I: a monomeric type IIS restriction endonuclease from Micrococcus varians with two EcoRI- and FokI-like catalytic domains (2005), J. Biol. Chem., 280, 41584-41594.
Organisms: Kocuria varians
Protein: mva1269I (Q2QHU9)
Substrates and products: DNA + H2O -> double-stranded DNA fragments with terminal 5'-phosphates (Mva1269I restriction endonuclease recognizes an asymmetric DNA sequence 5'-GAATGCN-/-3'/5'-NG-/-CATTC-3' and cuts top and bottom DNA strands. The enzyme possesses two active sites responsible for the sequential cleavage of each DNA strand, which has evolved by fusion of a sequence specific nuclease domain, similar to EcoRI, to a nonspecific nuclease domain, similar to FokI)
Subunits: monomer (the enzyme possesses two active sites responsible for the sequential cleavage of each DNA strand, which has evolved by fusion of a sequence specific nuclease domain, similar to EcoRI, to a nonspecific nuclease domain, similar to FokI)
Names used: Mva1269I; Mva1269I restriction endonuclease; type IIS restriction endonuclease

Hashimoto, H.; Shimizu, T.; Imasaki, T.; Kato, M.; Shichijo, N.; Kita, K.; Sato, M. Crystal structures of type II restriction endonuclease EcoO109I and its complex with cognate DNA (2005), J. Biol. Chem., 280, 5605-5610.
Organisms: Escherichia coli
Substrates and products: DNA + H2O -> double-stranded DNA fragments with terminal 5'-phosphates (one metal ion and two water molecules are observed near the active site of the DNA complex. The metal ion is a Lewis acid that stabilizes the pentavalent phosphorus atom in the transition state. One water molecule, activated by Lys126, attacks the phosphorous atom in an SN2 mechanism, whereas the other water interacts with the 3'-leaving oxygen to donnate a proton to the oxygen)
Crystal structure: crystal structure of EcoO109I and its complex with DNA
Names used: type II restriction endonuclease EcoO109I

Joshi, H.K.; Etzkorn, C.; Chatwell, L.; Bitinaite, J.; Horton, N.C. Alteration of sequence specificity of the type II restriction endonuclease HincII through an indirect readout mechanism (2006), J. Biol. Chem., 281, 23852-23869.
Organisms: Haemophilus influenzae
Protein: hincIIR (P17743)
Substrates and products: DNA + H2O -> double-stranded DNA fragments with terminal 5'-phosphates
Variants: Q138F (mutation results in a change in the sequence specificity at the center two base pairs of the cognate recognition site. Alteration in preference of HicII for cutting, but not binding, the three cognate sites differening in the center two base pairs.The Q138F HincII/DNA crystal structures show conformational changes in the protein, bound DNA, and at the protein-DNA interface)
Crystal structure: crystal structures of mutant enzyme Q138F bound to GTTAAC, GTCGAC both with and without Ca2+, as well as the structure of the wild-type HincII bound to GTTAAC
Purification: wild-type and mutant enzymes
Names used: HincII

Bellamy, S.R.; Milsom, S.E.; Scott, D.J.; Daniels, L.E.; Wilson, G.G.; Halford, S.E. Cleavage of individual DNA strands by the different subunits of the heterodimeric restriction endonuclease BbvCI (2005), J. Mol. Biol., 348, 641-653.
Organisms: Brevibacillus brevis
Substrates and products: DNA + H2O -> double-stranded DNA fragments with terminal 5'-phosphates (BbvCI cleaves the assymetric DNA sequence, 5'-CC-/-TCAGC-3'/5'-GC-/-TGAGG-3'. The R1 subunit of the enzyme acts at GC-/-TGAGG and the R2 subunit acts at CC-/-TCAGC. the DNA is cleaved initially in one strand, mainly that targeted by the R1 subunit. The other strand is then cleaved slowly by R2 before the enzyme dissociates from the DNA)
kcat: 0.0025 s-1 for DNA (37°C, R1+-R2- mutant); 0.0037 s-1 for DNA (37°C, R1-R2+ mutant); 0.048 s-1 for DNA (37°C, wild-type enzyme)
Variants: mutants of BbvCI with defects in one subunit, either R1-R2+ or R1+R2-, cleave only one strand of the 5'-CC-/-TCAGC-3'/5'-GC-/-TGAGG-3' sequence
Names used: BbvCI

Tamulaitis, G.; Sasnauskas, G.; Mucke, M.; Siksnys, V. Simultaneous binding of three recognition sites is necessary for a concerted plasmid DNA cleavage by EcoRII restriction endonuclease (2006), J. Mol. Biol., 358, 406-419.
Organisms: Escherichia coli
Substrates and products: DNA + H2O -> double-stranded DNA fragments with terminal 5'-phosphates (EcoRII requires simultaneous binding of three rather than two recognition sites in cis to achieve concerted DNA cleavage at a single site)
Names used: EcoRII

Jutur, P.P.; Hoti, S.L.; Reddy, A.R. Bsu2413I and Bfi2411I, two new thermophilic type II restriction endonucleases from Bacillus subtilis and Bacillus firmus: isolation and partial purification. Thermophilic endonucleases from two Bacillus species (2004), Mol. Biol. Rep., 31, 139-142.
Organisms: Bacillus subtilis, Bacillus subtilis 2413, Cytobacillus firmus, Cytobacillus firmus 2411
Metals and ions: Mg2+ (required) [Bacillus subtilis, Cytobacillus firmus]
Subunits: denatured molecular weights of 33000 Da and 67000 Da are obtained [Bacillus subtilis]; denatured molecular weights of 39000 Da and 67000 Da are obtained [Cytobacillus firmus]
Temperature range: 55 °C (active at) [Bacillus subtilis, Cytobacillus firmus]
Purification: partial [Bacillus subtilis, Cytobacillus firmus]
Names used: Bfi2411I [Cytobacillus firmus]; Bsu2413I [Bacillus subtilis]

Gowers, D.M.; Bellamy, S.R.; Halford, S.E. One recognition sequence, seven restriction enzymes, five reaction mechanisms (2004), Nucleic Acids Res., 32, 3469-3479.
Organisms: Brevibacillus brevis, Kluyvera ascorbata, Micrococcus lylae, Nocardia argentinensis, Pantoea agglomerans, Pluralibacter gergoviae, Serratia fonticola
Substrates and products: DNA + H2O -> double-stranded DNA fragments with terminal 5'-phosphates (cleavage at 5'-G-/-GCGCC-3'. The enzyme cuts only one bond per turnover but acts at individual sites, preferring intact to nicked sites) [Kluyvera ascorbata]; DNA + H2O -> double-stranded DNA fragments with terminal 5'-phosphates (cleavage at 5'-GG-/-CGCC-3'. The enzyme binds two sites, but cleaves only one bond per DNA-binding event) [Nocardia argentinensis]; DNA + H2O -> double-stranded DNA fragments with terminal 5'-phosphates (cleavage at 5'-GG-/-CGCC-3'. The enzyme cuts both strands of its recognition sites, but shows full activity only when bound to two sites, which are then cleaved concertedly) [Micrococcus lylae]; DNA + H2O -> double-stranded DNA fragments with terminal 5'-phosphates (cleavage at 5'-GGC-/-GCC-3'. The enzyme cuts both strands at individual sites) [Pantoea agglomerans, Serratia fonticola, Pluralibacter gergoviae]; DNA + H2O -> double-stranded DNA fragments with terminal 5'-phosphates (cleavage at 5'-GGCGC-/-C-3. The enzyme displays an absolute requirement for two sites in close physical proximity, which are cleaved concertedly) [Brevibacillus brevis]
Names used: BbeI [Brevibacillus brevis]; EgeI [Pluralibacter gergoviae]; EheI [Pantoea agglomerans]; KasI [Kluyvera ascorbata]; Mly113I [Micrococcus lylae]; NarI [Nocardia argentinensis]; SfoI [Serratia fonticola]

Saravanan, M.; Bujnicki, J.M.; Cymerman, I.A.; Rao, D.N.; Nagaraja, V. Type II restriction endonuclease R.KpnI is a member of the HNH nuclease superfamily (2004), Nucleic Acids Res., 32, 6129-6135.
Organisms: Klebsiella pneumoniae
Substrates and products: DNA + H2O -> double-stranded DNA fragments with terminal 5'-phosphates (R.KpnI cleaves the DNA sequence 5'-GGTAC-/-C-3', generating 3' four base overhangs)
Metals and ions: Mg2+ (required)
Variants: D148A (only traces of DNA cleavage activity when used in large excess); D148G (binds DNA with 2times reduced affinity compared to wild-type protein); D148G (only traces of DNA cleavage activity when used in large excess); H149L (binds DNA with 10times reduced affinity compared to wild-type protein); H149L (no cleavage activity); Q115E (deprotonated mutant EcoRI is defective in DNA binding at neutral pH); Q175E (only traces of DNA cleavage activity when used in large excess)
Names used: R.KpnI

Yang, Z.; Horton, J.R.; Maunus, R.; Wilson, G.G.; Roberts, R.J.; Cheng, X. Structure of HinP1I endonuclease reveals a striking similarity to the monomeric restriction enzyme MspI (2005), Nucleic Acids Res., 33, 1892-1901.
Organisms: Haemophilus influenzae
Protein: recombinant
Substrates and products: DNA + H2O -> double-stranded DNA fragments with terminal 5'-phosphates (HinP1I recognizes and cleaves a palindromic tetranucleotide sequence (G-/-CGC) in double-stranded DNA, producing 2 nt 5' overhanging ends)
Subunits: monomer (1 * 28000, the enzyme can form a dimer or a higher order molecule weight complex at high protein concentrations)
Molecular weight: 28000 Da (gel filtration)
Crystal structure: hanging-drop method
Names used: HinP1I

van den Broek, B.; Noom, M.C.; Wuite, G.J. DNA-tension dependence of restriction enzyme activity reveals mechanochemical properties of the reaction pathway (2005), Nucleic Acids Res., 33, 2676-2684.
Organisms: Bacillus amyloliquefaciens, Escherichia coli
Substrates and products: DNA + H2O -> double-stranded DNA fragments with terminal 5'-phosphates (mechanochemical model of induced-fit reactions on DNA. Strongly decreased association rate is obtained on streched DNA) [Escherichia coli, Bacillus amyloliquefaciens]
Names used: BamHI [Bacillus amyloliquefaciens]; EcoRV [Escherichia coli]

Nikolajewa, S.; Beyer, A.; Friedel, M.; Hollunder, J.; Wilhelm, T. Common patterns in type II restriction enzyme binding sites (2005), Nucleic Acids Res., 33, 2726-2733.
Organisms: Bacillus amyloliquefaciens, Bacillus subtilis, Citrobacter freundii, Escherichia coli, Geobacillus stearothermophilus, Haemophilus influenzae, Lentzea aerocolonigenes, Moraxella sp., Mycoplasma sp., Neisseria gonorrhoeae, Planomicrobium okeanokoites, Proteus vulgaris
Substrates and products: DNA + H2O -> double-stranded DNA fragments with terminal 5'-phosphates (recognition sequence of BamHI: GGATCC. Recognition sites of type II restriction enzymes are underrepresented in host genomes and in phage genomes) [Bacillus amyloliquefaciens]; DNA + H2O -> double-stranded DNA fragments with terminal 5'-phosphates (recognition sequence of BgII: GCCNNNNNGGC. Recognition sites of type II restriction enzymes are underrepresented in host genomes and in phage genomes) [Bacillus subtilis]; DNA + H2O -> double-stranded DNA fragments with terminal 5'-phosphates (recognition sequence of BglII: AGATCT. Recognition sites of type II restriction enzymes are underrepresented in host genomes and in phage genomes) [Bacillus subtilis]; DNA + H2O -> double-stranded DNA fragments with terminal 5'-phosphates (recognition sequence of Bse634I: RCCGGY. Recognition sites of type II restriction enzymes are underrepresented in host genomes and in phage genomes) [Geobacillus stearothermophilus]; DNA + H2O -> double-stranded DNA fragments with terminal 5'-phosphates (recognition sequence of BsoBI: CYCGRG. Recognition sites of type II restriction enzymes are underrepresented in host genomes and in phage genomes) [Geobacillus stearothermophilus]; DNA + H2O -> double-stranded DNA fragments with terminal 5'-phosphates (recognition sequence of BstYI: GATATC. Recognition sites of type II restriction enzymes are underrepresented in host genomes and in phage genomes) [Escherichia coli]; DNA + H2O -> double-stranded DNA fragments with terminal 5'-phosphates (recognition sequence of BstYI: RGATCY. Recognition sites of type II restriction enzymes are underrepresented in host genomes and in phage genomes) [Geobacillus stearothermophilus]; DNA + H2O -> double-stranded DNA fragments with terminal 5'-phosphates (recognition sequence of Cfr10I: RCCGGY. Recognition sites of type II restriction enzymes are underrepresented in host genomes and in phage genomes) [Citrobacter freundii]; DNA + H2O -> double-stranded DNA fragments with terminal 5'-phosphates (recognition sequence of EcoO109I: RGGNCCY. Recognition sites of type II restriction enzymes are underrepresented in host genomes and in phage genomes) [Escherichia coli]; DNA + H2O -> double-stranded DNA fragments with terminal 5'-phosphates (recognition sequence of EcoRI: GAATTC. Recognition sites of type II restriction enzymes are underrepresented in host genomes and in phage genomes) [Escherichia coli]; DNA + H2O -> double-stranded DNA fragments with terminal 5'-phosphates (recognition sequence of EcoRII: CCWGG. Recognition sites of type II restriction enzymes are underrepresented in host genomes and in phage genomes) [Escherichia coli]; DNA + H2O -> double-stranded DNA fragments with terminal 5'-phosphates (recognition sequence of FokI: GGATG. Recognition sites of type II restriction enzymes are underrepresented in host genomes and in phage genomes) [Planomicrobium okeanokoites]; DNA + H2O -> double-stranded DNA fragments with terminal 5'-phosphates (recognition sequence of HincII: GTYRAC. Recognition sites of type II restriction enzymes are underrepresented in host genomes and in phage genomes) [Haemophilus influenzae]; DNA + H2O -> double-stranded DNA fragments with terminal 5'-phosphates (recognition sequence of HindIII: AAGCTT. Recognition sites of type II restriction enzymes are underrepresented in host genomes and in phage genomes) [Haemophilus influenzae]; DNA + H2O -> double-stranded DNA fragments with terminal 5'-phosphates (recognition sequence of MspI: CCGG. Recognition sites of type II restriction enzymes are underrepresented in host genomes and in phage genomes) [Moraxella sp.]; DNA + H2O -> double-stranded DNA fragments with terminal 5'-phosphates (recognition sequence of MunI: CAATTG. Recognition sites of type II restriction enzymes are underrepresented in host genomes and in phage genomes) [Mycoplasma sp.]; DNA + H2O -> double-stranded DNA fragments with terminal 5'-phosphates (recognition sequence of NaeI: GCCGGC. Recognition sites of type II restriction enzymes are underrepresented in host genomes and in phage genomes) [Lentzea aerocolonigenes]
Substrates and products: DNA + H2O -> double-stranded DNA fragments with terminal 5'-phosphates (recognition sequence of NgoMIV: GCCGGC. Recognition sites of type II restriction enzymes are underrepresented in host genomes and in phage genomes) [Neisseria gonorrhoeae]; DNA + H2O -> double-stranded DNA fragments with terminal 5'-phosphates (recognition sequence of PvuII: CAGCTG. Recognition sites of type II restriction enzymes are underrepresented in host genomes and in phage genomes) [Proteus vulgaris]
Names used: BamHI [Bacillus amyloliquefaciens]; BgII [Bacillus subtilis]; BglII [Bacillus subtilis]; Bse634I [Geobacillus stearothermophilus]; BsoBI [Geobacillus stearothermophilus]; BstYI [Geobacillus stearothermophilus]; Cfr10I [Citrobacter freundii]; EcoO109I [Escherichia coli]; EcoRI [Escherichia coli]; EcoRII [Escherichia coli]; EcoRV [Escherichia coli]; FokI [Planomicrobium okeanokoites]; HincII [Haemophilus influenzae]; HindIII [Haemophilus influenzae]; MspI [Moraxella sp.]; MunI [Mycoplasma sp.]; NaeI [Lentzea aerocolonigenes]; NgoMIV [Neisseria gonorrhoeae]; PvuII [Proteus vulgaris]

Xu, Q.S.; Roberts, R.J.; Guo, H.C. Two crystal forms of the restriction enzyme MspI-DNA complex show the same novel structure (2005), Protein Sci., 14, 2590-2600.
Organisms: Moraxella sp.
Crystal structure: crystal structures of a specific MspI-DNA complex in a monoclinic space group and an orthorhombic space group, at 1.95 A and 2.7 A resolution, respectively. Native enzyme, Hg(OAc)2 derivatives, CH3HgCl derivatives, Sm(OAc)3 derivative
Names used: MspI

Townson, S.A.; Samuelson, J.C.; Xu, S.Y.; Aggarwal, A.K. Implications for switching restriction enzyme specificities from the structure of BstYI bound to a BglII DNA sequence (2005), Structure, 13, 791-801.
Organisms: Geobacillus stearothermophilus
Protein: recombinant
Substrates and products: DNA + H2O -> double-stranded DNA fragments with terminal 5'-phosphates (BstYI recognizes the degenerate sequence 5'-RGATCY-3' (where R is A/G and Y is C/T))
Crystal structure: structure of BstYI bound to a cognate DNA sequence (AGATCT). The structure reveals the basis for degenerate DNA recognition and offers insight into possibilities and limitations in changing the specificities of closely related restriction enzymes
Names used: BstYI

Pachkunov, D.M.; Kramarov, V.M.; Dobritsa, A.P.; Matvienko, N.I. Site-specific endonuclease BmeI from Bacillus megaterium 216 (1983), Bioorg. Khim., 9, 127-129.
Organisms: Priestia megaterium, Priestia megaterium 216
Substrates and products: dsDNA + H2O -> ? (recognizes a specific pentanucleotide) [Priestia megaterium, Priestia megaterium 216]
Molecular weight: 60000 Da (gel filtration) [Priestia megaterium]
Names used: site-specific endonuclease BmeI [Priestia megaterium]

Matvienko, N.I.; Kramarov, V.M.; Pachkunov, D.M. Isolation and some properties of the site-specific endonuclease and methylase Bme2161 from Bacillus megaterium 216 (1987), Eur. J. Biochem., 165, 565-570.
Organisms: Priestia megaterium, Priestia megaterium 216
Natural substrates and products: dsDNA + H2O -> ? (recognition sequence is 5-GGACC-3/3-CCTGG-5, enzyme cleaves between the guanosin residues at both strands; product: sticky end fragments) [Priestia megaterium, Priestia megaterium 216]
Substrates and products: pBR322 DNA + H2O -> ? [Priestia megaterium, Priestia megaterium 216]
Metals and ions: Co2+ (can replace Mn2+ but yields a much lower activity than Mg2+, highest activity at 0.1 mM, inhibitory at high concentrations) [Priestia megaterium]; Mg2+ (highest activity at 5-7 mM) [Priestia megaterium]; Mn2+ (can replace Mn2+ but yields a much lower activity than Mg2+, highest activity at 0.3 mM, inhibitory at high concentrations) [Priestia megaterium]; Ni2+ (can replace Mn2+ but yields a much lower activity than Mg2+, highest activity at 0.1 mM, inhibitory at high concentrations) [Priestia megaterium]
Inhibitors (-): Co2+ (complete inhibition at 1 mM) [Priestia megaterium]; Mn2+ (complete inhibition at 3 mM) [Priestia megaterium]; NaCl (inhibitory above 0.2 mM) [Priestia megaterium]; Ni2+ (complete inhibition at 1 mM) [Priestia megaterium]; Zn2+ [Priestia megaterium]
Subunits: dimer (x * 30000, SDS-PAGE, native mass by gel filtration) [Priestia megaterium]
Molecular weight: 30000 Da (x * 30000, SDS-PAGE, native mass by gel filtration) [Priestia megaterium]; 60000 Da (gel filtration) [Priestia megaterium]
pH optimum: 6-9 [Priestia megaterium]
Storage: -20°C, 10 mM phosphate buffer, pH 7.4, 0.1 mM EDTA, 2 mM dithiothreitol, 0.2 M NaCl, 50% glycerol, fully stable for at least 1 year [Priestia megaterium]
Names used: site-specific endonuclease Bme216I (recognition site is identical with the endonuclease AvaII from Anabaena variabilis) [Priestia megaterium]